pyruvate fermentation to (S)-lactate

Organism: Arabidopsis thaliana
Source: AraCyc PMN 17

Steps:
1. pyruvate + NADH + H+ <=> (S)-lactate + NAD+ (EC 1.1.1.27; L-LACTATE-DEHYDROGENASE-RXN)
   enzyme: L-lactate dehydrogenase, encoded by AT4G17260, AT1G31095

Genes (2): AT4G17260, AT1G31095

Identifier: PWY-5481
Pathway class: pyruvate fermentation to lactate
Part of: superpathway of anaerobic sucrose degradation
References: PMID 9426593

Summary:
Supporting evidence for this pathway in Arabidopsis thaliana col: This pathway is on the list of Accept-If-Predicted Pathways (AIPP) generated for the COMET project, which includes pathways that are present widely throughout the plant kingdom. The AIPP list contains pathways that are automatically accepted if they are predicted for any plant species database. However, AIPP pathways are not automatically imported into databases if they are not predicted by the Pathologic program. Summary from MetaCyc: Pyruvate, the final product of glycolysis, is often converted to lactate in the absence of oxygen. The reaction helps the organism alleviate excess of reducing power in the form of NADH. The enzyme described in this pathway, EC 1.1.1.27, which forms (S)-lactate, is found in most organisms, including both prokaryotes and eukaryotes.
